Compound: 2-Hydroxy-1,4-benzoquinone
KEGG compound C07103
Also called: Hydroxybenzoquinone

Properties:
Formula: C6H4O3
Exact mass: 124.0160
Mol weight: 124.09

Reactions:
5-Chloro-1,2,4-trihydroxybenzene <=> 2-Hydroxy-1,4-benzoquinone + Hydrochloric acid (R05388, EC 4.5.1.-)
2-Hydroxy-1,4-benzoquinone + NADH + H+ <=> Benzene-1,2,4-triol + NAD+ (R05399, EC 1.6.5.7)
Benzene-1,2,4-triol <=> 2-Hydroxy-1,4-benzoquinone (R06853, EC 1.1.-.-)
2-Hydroxy-1,4-benzoquinone <=> p-Benzoquinone + H2O (R06854, EC 1.1.-.-)

Pathways:
Chlorocyclohexane and chlorobenzene degradation (map00361)
Aminobenzoate degradation (map00627)
Metabolic pathways (map01100)
Microbial metabolism in diverse environments (map01120)

Cross-references:
CAS: 2474-72-8
PubChem: 9314
ChEBI: 18400
J-GLOBAL: J546.100F
